Organism: Mycobacterium leprae (strain Br4923)

Sub-pathway: CTP from UDP
Step 2 of 2: CTP synthase, gene pyrG (MLBr01363), UniProt B8ZRH6, EC 6.3.4.2
  UTP + L-glutamine + ATP + H2O = CTP + L-glutamate + ADP + phosphate + 2 H(+) [RHEA:26426]
  L-glutamine + H2O = L-glutamate + NH4(+) [RHEA:15889]
  UTP + NH4(+) + ATP = CTP + ADP + phosphate + 2 H(+) [RHEA:16597]
  Regulation: Allosterically activated by GTP, when glutamine is the substrate; GTP has no effect on the reaction when ammonia is the substrate. The allosteric effector GTP functions by stabilizing the protein conformation that binds the tetrahedral intermediate(s) formed during glutamine hydrolysis. Inhibited by the product CTP, via allosteric rather than competitive inhibition.
  Function: Catalyzes the ATP-dependent amination of UTP to CTP with either L-glutamine or ammonia as the source of nitrogen. Regulates intracellular CTP levels through interactions with the four ribonucleotide triphosphates.
  Evidence for the pathway: by sequence model

Pathway: CTP biosynthesis via de novo pathway (pyrimidine metabolism) in Mycobacterium leprae (strain Br4923).
